hypericin biosynthesis

Source: MetaCyc pathway diagram

Identifier: PWY-5780

Processes:
1. emodin anthrone + emodin + H+ => emodin dianthrone + H2O
   catalysed by: phenolic oxidative coupling protein [cytoplasm]
2. emodin dianthrone + O2 + A(H2) => A + protohypericin + 2 H2O + 2 H+
   catalysed by: phenolic oxidative coupling protein [cytoplasm]
3. protohypericin + O2 + A(H2) => hypericin + 2 H2O + A
   catalysed by: phenolic oxidative coupling protein [cytoplasm]
